One lipid class (a kind of 1-O-(alk-1-enyl)-glycero-3-phosphoinositol), from SwissLipids.
SMILES: O[C@H](COC=C/[*])COP([O-])(=O)O[C@H]1[C@H](O)[C@@H](O)[C@H](O)[C@@H](O)[C@H]1O

Name of this entry: 1-O-(alk-1Z-enyl)-sn-glycero-3-phospho-1D-myo-inositol.